Antibiotic biosynthesis in Streptomyces cremeus

Class: Antibiotic biosynthesis

Member: Nitrosuccinate lyase, gene creD, UniProt A0A0K2JL82, EC 4.3.99.5
  2-nitrobutanedioate => fumarate + nitrite + H(+) [RHEA:69044] PMID:26689788, PMID:29505698
  Function: Part of a gene cluster involved in the biosynthesis of cremeomycin, a light-sensitive o-diazoquinone with antibacterial and antiproliferative effects (PubMed:26278892, PubMed:26689788). Catalyzes the formation of nitrous acid from nitrosuccinic acid (2-nitrobutanedioate) by elimination of its nitro group (PubMed:26689788, PubMed:29505698).
  Evidence for the pathway: curator inference (PMID:26278892, PMID:26689788)
Member: L-aspartate N-monooxygenase (nitrosuccinate-forming), gene creE, UniProt A0A0K2JL70, EC 1.14.13.248
  L-aspartate + 3 NADPH + 3 O2 + 2 H(+) => 2-nitrobutanedioate + 3 NADP(+) + 4 H2O [RHEA:69008] PMID:26689788
  Cofactors: FAD
  Evidence for the pathway: curator inference (PMID:26278892, PMID:26689788)
Member: 3-amino-4-hydroxybenzoate 2-monooxygenase, gene creL, UniProt A0A0K2JKU1, EC 1.14.13.249
  3-amino-4-hydroxybenzoate + NADPH + O2 + H(+) => 3-amino-2,4-dihydroxybenzoate + NADP(+) + H2O [RHEA:68992] PMID:26278892
  Cofactors: FAD
  Function: Part of a gene cluster involved in the biosynthesis of cremeomycin, a light-sensitive o-diazoquinone with antibacterial and antiproliferative effects (PubMed:26278892, PubMed:26689788). Catalyzes the hydroxylation of 3-amino-4-hydroxybenzoate (3,4-AHBA) to 3-amino-2,4-dihydroxybenzoate (3,2,4-ADHBA) (PubMed:26278892).
  Evidence for the pathway: curator inference (PMID:26278892, PMID:26689788)
Member: 3-amino-2-hydroxy-4-methoxybenzoate diazotase, gene creM, UniProt A0A0K2JLU1, EC 6.7.1.1
  3-amino-2-hydroxy-4-methoxybenzoate + nitrite + ATP => cremeomycin + AMP + diphosphate + H2O [RHEA:69004] PMID:29771512
  Evidence for the pathway: curator inference (PMID:26278892, PMID:26689788, PMID:29771512)
Member: 3-amino-4-hydroxybenzoate 4-O-methyltransferase, gene creN, UniProt A0A0K2JL91, EC 2.1.1.380
  3-amino-2,4-dihydroxybenzoate + S-adenosyl-L-methionine => 3-amino-2-hydroxy-4-methoxybenzoate + S-adenosyl-L-homocysteine + H(+) [RHEA:69000] PMID:26278892
  Function: Part of a gene cluster involved in the biosynthesis of cremeomycin, a light-sensitive o-diazoquinone with antibacterial and antiproliferative effects (PubMed:26278892, PubMed:26689788). Catalyzes the methylation of the C4 hydroxyl group of 3-amino-2,4-dihydroxybenzoate (3,2,4-ADHBA) to form 3-amino-2-hydroxy-4-methoxybenzoate (3,2,4-AHMBA) (PubMed:26278892). In vitro, can also catalyze the methylation of 3-amino-4-hydroxybenzoate (3,4-AHBA) (PubMed:26278892, PubMed:26689788).
  Evidence for the pathway: curator inference (PMID:26278892, PMID:26689788)
